Receptor: TNFRSF13C
Organism: Homo sapiens
Protein name: Tumor necrosis factor receptor superfamily member 13C

Ligands in cell-cell communication lists:
- TNFSF13B (Tumor necrosis factor ligand superfamily member 13B): listed by Baccin 2019 (via LIANA), CellCall (via LIANA), CellChatDB (via LIANA), CellChatDB v2, CellPhoneDB (via LIANA), CellPhoneDB v5, CellTalkDB, Cellinker (via LIANA), ConnectomeDB2025, EMBRACE (via LIANA), Guide to Pharmacology (via LIANA), HPMR (via LIANA), ICELLNET (via LIANA), ICELLNET v2, LIANA consensus, LRdb, NicheNet v1, NicheNet v2, OmniPath ligrecextra, Qiao 2014, Ramilowski 2015, connectomeDB2020, iTALK; BAFF signalling; secreted signaling; KEGG: hsa04060; Signaling by Tumor necrosis factor; ligand-receptor; Cytokine: TNF; plasma membrane; secreted ligand; literature supported; stimulation; PMID 11239407, 15851487, 12721620, 11509692, 12571250, 15644327, 12755599, 22505257, 12715002